SIZ1
Saccharomyces cerevisiae S288C, Gene Ontology annotations (SGD)

Regulator gene: S000002817, SUMO ligase SIZ1

Targets (2):
- CDC3 (S000004306), septin CDC3: target of SUMO transferase activity, direct assay, PMID 11577116; target of SUMO transferase activity, mutant phenotype, PMID 11577116
- CSE4 (S000001532), centromeric DNA-binding histone H3-like protein CSE4: target of SUMO transferase activity, direct assay, PMID 26960795
